Schematic representing the manufacturing process of a targeted delivery system
Clickable Polysaccharides for Biomedical Applications: A Comprehensive Review. Mohsen Khodadadi Yazdi, et al. Prog Polym Sci. ;133:101590. PMC10540641, F9

(a) The synthesis pathway for modular nano-assembly with hierarchical structure. (b) TRAIL release (IV) triggered by enzymes in tumor microenvironment, followed by active targeting and cell internalization; endosomal escape (V) after enzymatic degradation of the HA shell and redox-mediated release of siHSP70 (VI) in intracellular space; RNAi (VII) and gene downregulation (VIII) resulting in apoptosis; enhanced TRAIL-induced cancer cell apoptosis (IX) and enhanced apoptosis induced by synergy between TRAIL and siHSP70. [], Copyright 2019. Adapted with permission from Elsevier Science Ltd.

Text mining of the figure suggests these Homo sapiens genes: MMP2, CD44, AN
